Pathway figure: Coagulation cascade
Paper: Life-threatening hemorrhage from acquired hemophilia A as a presenting manifestation of prostate cancer. Chirag Sheth, et al. J Community Hosp Intern Med Perspect. 2016;6(4):10.3402/jchimp.v6.32461. PMC5016740, F3

Caption: Coagulation cascade. Factor VIII inhibitor blocking intrinsic pathway (shown by black box); mechanism of action of recombinant activated factor VII (shown by yellow blocks), which binds with activated platelets to activate factor X and generate factor Xa; activated prothrombin complex concentrate contains activated factor VII and inactivated factors II, IX, and X (shown by the symbol ★).
